MNXR131195: peptide deformylase

Reaction: Met-Leu-p-nitroanilide (MNXM163429) + formate (MNXM39) = N-Formyl-Met-Leu-p-nitroanilide (MNXM168546) + H2O (WATER)
Not balanced or not checked.
EC numbers: 3.5.1.88 (peptide deformylase)

The same reaction in each source database:
- SABIO-RK 12285: H2O + N-Formyl-Met-Leu-p-nitroanilide = Formate + Met-Leu-p-nitroanilide
